cinacalcet
Type: synthetic organic, approved drug

Targets:
1. CaS receptor [CASR] (allosteric modulator, positive; pEC50 7.3; human; PMID 14593085)
2. CaS receptor [CASR] (allosteric modulator, positive; pKB 5.9-6.6; human; PMID 22210744, 25220431, 27002221, 23372019)
3. mGlu5 receptor [Grm5] (allosteric modulator, positive; pKi 4.3; rat; PMID 29514854)